Reaction: L-canavanine (MNXM12052) + H2O (WATER) = N-hydroxyguanidine (MNXM1370631) + L-homoserine (MNXM353)
Mass and charge balanced.

The same reaction in each source database:
- KEGG: Canavanine + H2O <=> L-Homoserine + N-Hydroxyguanidine
- MetaCyc: L-canavanine + H2O => L-homoserine + N-hydroxyguanidinium
- Rhea: L-canavanine + H2O = N-hydroxyguanidine + L-homoserine

Names: L-canavanine N-hydroxyguanidine-lyase (L-homoserine-forming); canavanine-gamma-lyase
EC numbers: 4.4.1.43 (canavanine-gamma-lyase)
Source identifiers: KEGG R13115, MetaCyc RXN-23606, Rhea 75379
MetaNetX MNXR202270
